Malignant Granulosa Cell Tumor
Organism: Homo sapiens
Source: DisGeNet, disease

Members (2):
1. DICER1, FOXL2